MNXR188077: Ubiquinol:ferricytochrome-c oxidoreductase

Reaction: ubiquinol-6 (MNXM5319) + 2 Cytochrome c3 (MNXM731953) = ubiquinone-2 (MNXM723089) + 2 Cytochrome c2 (MNXM731962)
Not balanced or not checked.
EC numbers: 1.10.2.2 (Transferred entry: 7.1.1.8)

The same reaction in each source database:
- ModelSEED rxn48569 (Ubiquinol:ferricytochrome-c oxidoreductase; R02161; Ubiquinol-Cytochrome C Reductase): 2 Cytochrome c3+ + Ubiquinol-6 = 2 H+ + 2 Cytochrome c2+ + Q
